MNXR122369: RXN-8542.c

Reaction: diphosphate + sibirene = (2E,6E)-farnesyl diphosphate
Mass and charge balanced.
Compounds:
- diphosphate (MNXM11; chebi:33019), HO7P2, charge -3, SMILES [H]OP(=O)([O-])OP(=O)([O-])[O-]
- sibirene (MNXM6432; chebi:49231), C15H24, charge 0, SMILES C=C1CCCC2(C)CCC(C(C)C)=CC12
- (2E,6E)-farnesyl diphosphate (MNXM1363833; chebi:175763), C15H25O7P2, charge -3, SMILES CC(C)=CCC/C(C)=C/CC/C(C)=C/COP(=O)([O-])OP(=O)([O-])[O-]
EC numbers: 4.2.3; 4.2.3.-; 4.2.3.56 (gamma-humulene synthase)

The same reaction in each source database:
- MetaCyc RXN-8542: (2E,6E)-farnesyl diphosphate => sibirene + diphosphate
- Rhea 25460: (2E,6E)-farnesyl diphosphate = sibirene + diphosphate
- ModelSEED rxn24995 (RXN-8542.c): Farnesyldiphosphate = PPi + H+ + sibirene
